# 2,2',3-Trihydroxydiphenylether + Oxygen <=> 2-Hydroxy-6-oxo-6-(2-hydroxyphenoxy)-hexa-2,4-dienoate
KEGG reaction R05413

Equation
2,2',3-Trihydroxydiphenylether + Oxygen <=> 2-Hydroxy-6-oxo-6-(2-hydroxyphenoxy)-hexa-2,4-dienoate

Compounds
  Oxygen (C00007, O2)
  2,2',3-Trihydroxydiphenylether (C07733, C12H10O4)
  2-Hydroxy-6-oxo-6-(2-hydroxyphenoxy)-hexa-2,4-dienoate (C07734, C12H10O6)

Substrate-product pairs
  2,2',3-Trihydroxydiphenylether / 2-Hydroxy-6-oxo-6-(2-hydroxyphenoxy)-hexa-2,4-dienoate (RC01369)

Pathways
  Dioxin degradation (map00621)
  Metabolic pathways (map01100)
  Microbial metabolism in diverse environments (map01120)
  Degradation of aromatic compounds (map01220)

Enzymes
  (EC 1.13.11.-)

Orthologs
  2,2',3-trihydroxybiphenyl dioxygenase (dbfB, K15749)

Comment
  2,2',3-trihydroxybiphenyl dioxygenase

Cross-references
  RHEA: 42479
